# CDH5
Organism: Homo sapiens
Identifier: P33151
Protein name: Cadherin-5

Regulation collected from pathway and interaction resources:
- SRC (Proto-oncogene tyrosine-protein kinase Src) activates (majority of sources) or inhibits CDH5 [HINT, HPRD, InnateDB, PhosphoPoint, PhosphoSite, REACH, RLIMS-P, SIGNOR, Sparser, iPTMnet, phosphoELM; PMID 16909109, 22648953, 16027153, 21037229, 22897853, 25447529, 26504080, 28712573, 33604918, 33712448, 33836597, 19644057, 20708398, 21123455, 22629427, 24136461, 24358106, 24446483, 24525631, 24583284, 24590762, 25675998, 25924235, 26598555, 26905827, 27381080, 28057793, 28119542, 29284606, 29326721, 29730311, 30514769, 31973024, 32312382, 33908348]
- CTNND1 (Catenin delta-1) activates CDH5 [BioGRID, HPRD, KEGG, RLIMS-P, SIGNOR, Wang; PMID 11855855, 9378757, 24590762, 14610055]
- KDR (Vascular endothelial growth factor receptor 2) acts on CDH5 [BioGRID, HINT, HPRD, PhosphoPoint, SPIKE; PMID 25657827, 11950700, 18662404, 10428027]
- VEGFA (Vascular endothelial growth factor A, long form) activates CDH5 [REACH, Sparser, Wang; PMID 20708398, 22629427, 24446483, 29054861]
- ICAM1 (Intercellular adhesion molecule 1) activates CDH5 [REACH, Wang; PMID 18783313, 26556953, 34595377]
- PTPRB (Receptor-type tyrosine-protein phosphatase beta) activates CDH5 [HPRD, SIGNOR; PMID 12234928, 19015309]
- ACVRL1 (Activin receptor type-1-like) acts on CDH5 [Cellinker; PMID 18337748]
- ANGPTL4 (Angiopoietin-related protein 4) acts on CDH5 [CellChatDB, Cellinker; PMID 30049845]
- ARVCF (Splicing regulator ARVCF) activates CDH5 [SIGNOR; PMID 14610055]
- CSK (Tyrosine-protein kinase CSK) acts on CDH5 [HPRD, PhosphoPoint; PMID 15861137]
- CTNND2 (Catenin delta-2) activates CDH5 [SIGNOR; PMID 14610055]
- ENG (Endoglin) acts on CDH5 [Cellinker; PMID 18337748]
- EPHA2 (Ephrin type-A receptor 2) acts on CDH5 [HPRD, PhosphoPoint; PMID 16481735]
- FGA (Fibrinogen alpha chain) acts on CDH5 [CellTalkDB, Fantom5, HPRD, Ramilowski2015, iTALK; PMID 11900554]
- FGB (Fibrinogen beta chain) acts on CDH5 [Cellinker; PMID 11900554]
- RHOA (Transforming protein RhoA) activates CDH5 [REACH, Sparser, Wang; PMID 30814488]
- SMG1 (Serine/threonine-protein kinase SMG1) acts on CDH5 [HPRD, PhosphoPoint; PMID 10428027]
- TGFBR1 (TGF-beta receptor type-1) acts on CDH5 [Cellinker; PMID 18337748]
- TGFBR2 (TGF-beta receptor type-2) acts on CDH5 [Cellinker; PMID 18337748]
- Signalling regulators without a cited paper, each acts on CDH5: CDH5 [Baccin2019, CellChatDB, CellPhoneDB]
- Signalling regulators without a cited paper, each activates CDH5: ERBB2, RAP1A [Wang]
- SNAI1 (Zinc finger protein SNAI1) represses transcription of CDH5 [ExTRI, NTNU.Curated; PMID 14701881, 18663143, 19046938, 24275097]
- ERG (Transcriptional regulator ERG) induces transcription of CDH5 [ARACNe-GTEx, DoRothEA-A, ExTRI, GOA, NTNU.Curated, RegNetwork, SIGNOR, TRED, TRRUST, DoRothEA confidence A; PMID 18195090, 19359602, 22235125]
- ETS1 (Protein C-ets-1) induces transcription of CDH5 [ARACNe-GTEx, ExTRI, NTNU.Curated, PAZAR, ReMap, DoRothEA confidence B; PMID 10828886, 17563748]
- SNAI2 (Zinc finger protein SNAI2) represses transcription of CDH5 [ExTRI, NTNU.Curated; PMID 18663143, 19046938]
- KLF4 (Krueppel-like factor 4) induces transcription of CDH5 [ExTRI, NTNU.Curated, TRRUST, DoRothEA confidence D; PMID 20724706]
- NOTCH1 (Neurogenic locus notch homolog protein 1) represses transcription of CDH5 [GOA; PMID 14701881]
- RBPJ (Recombining binding protein suppressor of hairless) represses transcription of CDH5 [GOA; PMID 14701881]
- SOX7 (Transcription factor SOX-7) induces transcription of CDH5 [ExTRI, NTNU.Curated; PMID 22492353]
- SRF (Serum response factor) induces transcription of CDH5 [ExTRI, GEREDB, NTNU.Curated; PMID 18804439]
- TWIST1 (Twist-related protein 1) represses transcription of CDH5 [ExTRI, NTNU.Curated; PMID 19046938]
- Transcription factors without a cited paper, each regulates transcription of CDH5: E2F1 [PAZAR, RegNetwork, TRED, DoRothEA confidence A]
- hsa-miR-101-3p targets the mRNA of CDH5 [miRTarBase; PMID 23554480]
- hsa-miR-125a targets the mRNA of CDH5 [miRTarBase; PMID 35401562]
- hsa-miR-125b targets the mRNA of CDH5 [miRTarBase; PMID 22391569]
- hsa-miR-211 targets the mRNA of CDH5 [miRTarBase; PMID 22235338]
- hsa-miR-22-3p targets the mRNA of CDH5 [miRTarBase; PMID 33274193]
- Phosphorylation at Tyr658 by SRC [HPRD, KEA, PhosphoSite, REACH, RLIMS-P, SIGNOR, Sparser; PMID 16027153, 19644057, 22629427, 24136461, 24446483, 24525631, 24583284, 24590762, 26905827, 28057793, 28119542, 29284606, 29326721, 29730311, 30514769, 31973024, 32312382]
- Phosphorylation at Tyr685 by SRC [HPRD, PhosphoSite, REACH, RLIMS-P, SIGNOR, Sparser, phosphoELM; PMID 16909109, 20708398, 21123455, 24136461, 24358106, 24446483, 24583284, 26598555, 27381080, 30514769, 33908348]
- Phosphorylation at Tyr731 by SRC [HPRD, KEA, PhosphoSite, REACH, SIGNOR, Sparser; PMID 16027153, 22629427, 24583284, 25675998, 25924235, 26905827, 27381080, 29326721, 29730311]
- Binding partners, no direction known: CTNNA1 [HPRD, SPIKE; PMID 12003790, 17057644]; JUP [HINT, HPRD; PMID 12003790, 33961781, 9739078]; PARD3 [DOMINO, InnateDB, SPIKE; PMID 17057644]; PARD6A [HPRD, InnateDB, SPIKE; PMID 17057644]; PKP4 [BioGRID, HINT, HPRD; PMID 12426320, 33961781]; SHC1 [DOMINO, HPRD, SPIKE; PMID 11950700]; WARS1 [DIP, IntAct; PMID 20010843]

Intercellular roles and location: adhesion, cell adhesion, cell surface, cell surface ligand, extracellular, intracellular, plasma membrane, plasma membrane transmembrane, receptor, tight junction, transmembrane, transmembrane predicted